A biochemical reaction

## Equation
Caffeoyl-CoA + (R)-3-(3,4-Dihydroxyphenyl)lactate <=> CoA + Rosmarinate

## Compounds
CoA (C00010, C21H36N7O16P3S)
Caffeoyl-CoA (C00323, C30H42N7O19P3S)
Rosmarinate (C01850, C18H16O8)
(R)-3-(3,4-Dihydroxyphenyl)lactate (C22038, C9H10O5)

## Substrate-product pairs
CoA / Caffeoyl-CoA (RC00004)
Rosmarinate / (R)-3-(3,4-Dihydroxyphenyl)lactate (RC00037)

## Pathways
Tyrosine metabolism (map00350)
Metabolic pathways (map01100)

The reaction described above: caffeoyl-CoA:3-(3,4-dihydroxyphenyl)lactate 2'-O-caffeoyltransferase
KEGG reaction R03374

## Enzymes
rosmarinate synthase (EC 2.3.1.140)

## Orthologs
rosmarinate synthase (RAS, K21425)

## Cross-references
RHEA: 22347
